Caption: The reaction pathway leading to the preparation of the mag/Au–LA–CDDP* nanoparticle system.
Paper: Efficient Synthesis of a Maghemite/Gold Hybrid Nanoparticle System as a Magnetic Carrier for the Transport of Platinum-Based Metallotherapeutics. Pavel Štarha, et al. Int J Mol Sci. 2015 Jan;16(1):2034-2051. PMC4307347, F1
Pathway figure: The reaction pathway leading to the preparation of the mag/Au–LA–CDDP* nanoparticle system
